Relations of Homo sapiens NOTCH4 in INOH, through Pathway Commons
These relations were computed from reaction records, so a cited paper may support only one of the underlying steps. Where INOH names a whole class, such as kinases, every member is listed, tested or not.

NOTCH4 has its state changed by FBXW7 [PMID 9389650, 11585921, 11818085, 12651094, 14672936, 14986688 and 2 more]; FURIN [PMID 9244302, 9653148, 9727485, 10075724, 10221902, 10669757 and 6 more]; ITCH [PMID 10353900, 10940313, 11818085, 12651094, 14986688]; LFNG [PMID 9187150, 9207795, 10734111, 10935626, 10935637, 12464310 and 3 more]; MFNG [PMID 9187150, 9207795, 10935626, 10935637, 12464310, 14986688 and 1 more]; PSEN1 [PMID 11518718, 12651094, 14973298, 14986688, 15123653, 15288257]; PSEN2 [PMID 11518718, 12651094, 14973298, 14986688, 15123653, 15288257]; RFNG [PMID 9187150, 9207795, 10935626, 10935637, 12464310, 14986688 and 1 more].
NOTCH4 has its transport controlled by PSEN1 [PMID 11518718, 12651094, 14973298, 14986688, 15123653, 15288257]; PSEN2 [PMID 11518718, 12651094, 14973298, 14986688, 15123653, 15288257].
NOTCH4 is in a complex with DTX1; DTX2; DTX3; NUMB.